LAA2 (SGD:S000000106)
GO-CAM causal activity model. Organism: Saccharomyces cerevisiae S288C.

Annotated activities:
- LAA2 has no recorded molecular function [GO_REF:0000015]
Other statements:
- LAA2 (located in clathrin-coated vesicle) [PMID 14562095]